L-Alanyl-tRNA (cpd11770) in ModelSEED biochemistry

formula C18H29NO17P2R3, charge -1, mass 323.0

Synonyms: L-Alanyl-tRNA(Ala); L-alanyl-tRNA(Ala)

KEGG C00886; BiGG alatrna

Formed in:
- Protein <=> L-Alanyl-tRNA (rxn05783)
- ATP + L-Alanine + tRNA(Ala) <=> PPi + AMP + H+ + L-Alanyl-tRNA (rxn06300, EC 6.1.1.7)
Consumed in:
- Phosphatidylglycerol + L-Alanyl-tRNA <=> 3-O-L-Alanyl-1-O-phosphatidylglycerol + tRNA (rxn06301, EC 2.3.2.11)
- UDP-N-acetylmuramoyl-L-alanyl-D-glutamyl-L-lysyl-D-alanyl-D-alanine + L-Alanyl-tRNA <=> H+ + UDP-N-acetylmuramoyl-L-alanyl-D-glutamyl-N6-(L-alanyl)-L-lysyl-D- alanyl-D-alanine + tRNA (rxn06745, EC 2.3.2.10)
- 4.2 ATP + 0.05 L-Lysyl-tRNA + 0.13 L-Alanyl-tRNA + 0.07 L-Leucyl-tRNA + 0.03 L-Arginyl-tRNA + 0.04 Gln-tRNA(Gln) + 0.2 Glycyl-tRNA(Gly) + 0.02 L-Methionyl-tRNA + 0.04 L-Seryl-tRNA(Ser) + 0.08 L-Valyl-tRNA(Val) + 0.04 L-Prolyl-tRNA(Pro) + 0.02 L-Tyrosyl-tRNA(Tyr) + 0.04 L-Aspartyl-tRNA(Asp) + 0.04 L-Glutamyl-tRNA-Glu + 0.01 L-Histidyl-tRNA(His) + 0.05 L-Threonyl-tRNA(Thr) + 0.02 L-Cysteinyl-tRNA(Cys) + 0.05 L-Isoleucyl-tRNA(Ile) + 0.04 Asn-tRNA(Asn) + 0.02 L-Phenylalanyl-tRNA(Phe) + 0.01 L-Tryptophanyl-tRNA(Trp) <=> 4.2 ADP + 4.2 Phosphate + 0.0988 Protein + 0.02 tRNA(Tyr) + 0.13 tRNA(Ala) + 0.03 tRNA(Arg) + 0.04 tRNA(Asn) + 0.04 tRNA(Asp) + 0.02 tRNA(Cys) + 0.04 tRNA(Gln) + 0.04 tRNA-Glu + 0.2 tRNA(Gly) + 0.01 tRNA(His) + 0.05 tRNA(Ile) + 0.07 tRNA(Leu) + 0.05 tRNA(Lys) + 0.02 tRNA(Met) + 0.02 tRNA(Phe) + 0.04 tRNA(Pro) + 0.04 tRNA(Ser) + 0.05 tRNA(Thr) + 0.01 tRNA(Trp) + 0.08 tRNA(Val) (rxn12192)
- 19974 H2O + 19944 GTP + 1083 L-Alanyl-tRNA + 777 L-Leucyl-tRNA + 449 L-Arginyl-tRNA + 524 Gln-tRNA(Gln) + 934 Glycyl-tRNA(Gly) + 257 L-Methionyl-tRNA + 598 L-Seryl-tRNA(Ser) + 596 L-Valyl-tRNA(Val) + 436 L-Prolyl-tRNA(Pro) + 253 L-Tyrosyl-tRNA(Tyr) + 660 L-Aspartyl-tRNA(Asp) + 612 L-Glutamyl-tRNA-Glu + 177 L-Histidyl-tRNA(His) + 566 L-Threonyl-tRNA(Thr) + 107 L-Cysteinyl-tRNA(Cys) + 506 L-Isoleucyl-tRNA(Ile) + 507 Asn-tRNA(Asn) + 330 L-Phenylalanyl-tRNA(Phe) + 125 L-Tryptophanyl-tRNA(Trp) + 505 L-Lysine-tRNA (Lys) <=> 19944 Phosphate + 19944 GDP + 28346 H+ + 253 tRNA(Tyr) + 1083 tRNA(Ala) + 449 tRNA(Arg) + 507 tRNA(Asn) + 660 tRNA(Asp) + 107 tRNA(Cys) + 524 tRNA(Gln) + 612 tRNA-Glu + 934 tRNA(Gly) + 177 tRNA(His) + 506 tRNA(Ile) + 777 tRNA(Leu) + 505 tRNA(Lys) + 257 tRNA(Met) + 330 tRNA(Phe) + 436 tRNA(Pro) + 598 tRNA(Ser) + 566 tRNA(Thr) + 125 tRNA(Trp) + 596 tRNA(Val) + protein for shewanella MR-1 (aerobic growth) (rxn13742)
- Undecaprenyl-diphospho-N-acetylmuramoyl-(N-acetylglucosamine)-L-alanyl-gamma-D-glutamyl-L-lysyl-D-alanyl-D-alanine + L-Alanyl-tRNA <=> H+ + tRNA(Ala) + Undecaprenyl-diphospho-N-acetylmuramoyl-(N-acetylglucosamine)-L-alanyl-gamma-D-glutamyl-L-lysyl-(L-alanyl)-D-alanyl-D-alanine (rxn13996, EC 2.3.2.10)
- UDPMurAc(oyl-L-Ala-D-gamma-Glu-L-Lys-D-Ala-D-Ala) + L-Alanyl-tRNA <=> H+ + UDP-N-acetylmuramoyl-L-alanyl-D-glutamyl-N6-(L-alanyl)-L-lysyl-D- alanyl-D-alanine + tRNA (rxn14201)
- L-Alanyl-tRNA + Undecaprenyl-diphospho-N-acetylmuramoyl-(N-acetylglucosamine)-L-alanyl-gamma-D-glutamyl-L-lysyl-(L-alanyl)-D-alanyl-D-alanine <=> H+ + tRNA(Ala) + Undecaprenyl-diphospho-N-acetylmuramoyl-(N-acetylglucosamine)-L-alanyl-gamma-D-glutamyl-L-lysyl-(L-alanyl-L-alanyl)-D-alanyl-D-alanine (rxn14219, EC 2.3.2.-)
- L-Alanyl-tRNA <=> tRNA(Ala) + L-Alanine_biomass (rxn31114)
- L-Alanyl-tRNA <=> tRNA(Ala) + C00041_biomass (rxn31643)
- Phosphatidylglycerol + L-Alanyl-tRNA <=> 3-O-L-Alanyl-1-O-phosphatidylglycerol + tRNA(Ala) (rxn39375)
- UDPMurAc(oyl-L-Ala-D-gamma-Glu-L-Lys-D-Ala-D-Ala) + L-Alanyl-tRNA <=> UDP-N-acetylmuramoyl-L-alanyl-D-glutamyl-N6-(L-alanyl)-L-lysyl-D- alanyl-D-alanine + tRNA(Ala) (rxn39471)
- UDPMurAc(oyl-L-Ala-D-gamma-Glu-L-Lys-D-Ala-D-Ala) + L-Alanyl-tRNA <=> H+ + tRNA(Ala) + UDP-N-acetyl-alpha-D-muramoyl-L-alanyl-gamma-D-glutamyl-N(6)-(L-alanyl)-L-lysyl-D-alanyl-D-alanine (rxn48756)